CHEK2
Organism: Homo sapiens

Complexes listed under this subunit:
1. CHEK2 x4 [PDB; PDB:3i6w, PDB:3i6u, PDB:1gxc]